LHS1 (SGD:S000001556)
Organism: Saccharomyces cerevisiae S288C
Type: Gene Ontology causal activity model

Annotated activities:
- LHS1 has ATP binding [PMID 19759005]
- LHS1 has adenyl-nucleotide exchange factor activity [PMID 14704430]
- LHS1 acts in response to unfolded protein [PMID 8887673]
- LHS1 acts in post-translational protein targeting to membrane, translocation [PMID 8654361]
- LHS1 has obsolete unfolded protein binding [PMID 10409721]
Other statements:
- LHS1 (located in endoplasmic reticulum lumen) [PMID 8654361]
- LHS1 (located in endoplasmic reticulum) [PMID 26928762]